Curated chemical-gene interactions, Comparative Toxicogenomics Database
Organism: Sus scrofa

Effects on cell and tissue processes:
- [deoxynivalenol affects regulation of cellular metabolic process] which results in increased abundance of the compound, in Intestinal Mucosa, Cell Line (PMID 35307453)
- [deoxynivalenol affects regulation of glucose metabolic process] which results in increased abundance of the compound, in Intestinal Mucosa, Cell Line (PMID 35307453)

Compound: Adenosine Monophosphate (MeSH D000249)
